Relations of Homo sapiens ZFAND1 in Comparative Toxicogenomics Database, through Pathway Commons
This database curates links between chemicals and genes. Its gene-to-gene pairs are inferred by rule, often only because both genes are linked to the same chemical, so the cited papers may not show a direct effect.

ZFAND1 has its state changed by ABCB1 [PMID 25728017, 28903495]; ALAD [PMID 16341691, 19515364, 20510440, 28903495, 30025905, 30081045]; ALDH2 [PMID 28212632, 28903495]; AQP7 [PMID 11972053, 32406909]; AQP9 [PMID 11972053, 19341753, 32406909]; AS3MT [PMID 28537708, 32406909]; BACH1 [PMID 28903495, 36096218]; CTSL [PMID 23968587, 32406909]; GCLM [PMID 25728017, 28903495]; GSTO1 [PMID 16930657, 32406909]; GSTT1 [PMID 25728017, 28903495]; HECTD4 [PMID 28212632, 28903495]; MT2A [PMID 22005883, 28903495]; MYL2 [PMID 28212632, 28903495]; PNP [PMID 12928150, 19248796, 32406909]; SLC11A2 [PMID 25483413, 28903495]; SLC4A7 [PMID 17687451, 28903495]; SLCO1B1 [PMID 16479312, 32406909]; STIM1 [PMID 24953315, 28903495]; TRPC1 [PMID 24953315, 28903495]; VDR [PMID 19515364, 20692022, 23433214, 28903495].
ZFAND1 is affected by 2,2',4,4'-Tetrabromodiphenyl ether [PMID 19095052]; 2,3,7,8-tetrachlorodibenzodioxine [PMID 20106945, 21632981]; CGP 52608 [PMID 28238834]; Gold [PMID 25523186]; Lactic Acid [PMID 30851411]; N(alpha)-methyl-L-tryptophan [PMID 31054353]; acrolein [PMID 32699268]; all-trans-retinoic acid [PMID 33167477]; alpha-pinene [PMID 32699268]; arsenite(3-) [PMID 32406909]; benzo[a]pyrene [PMID 27901495]; cyclosporin A [PMID 20106945, 21632981, 25562108, 27989131]; deguelin [PMID 33512557]; dicrotophos [PMID 28302478]; kojic acid [PMID 16595896]; lead(0) [PMID 28903495]; leflunomide [PMID 28988120]; ozone [PMID 32699268]; rotenone [PMID 33512557]; sodium arsenite [PMID 28595984, 34032870]; sunitinib [PMID 31533062]; thapsigargin [PMID 22378314]; tunicamycin [PMID 22378314, 29453283]; valproic acid [PMID 17963808, 23179753, 25192806, 25979313, 27188386, 29154799]; volatile organic compound [PMID 32699268].
ZFAND1 is in a complex with G3BP1; RORA.